CST8
Organism: Homo sapiens
Identifier: O60676
Protein name: Cystatin-8

Regulation collected from pathway and interaction resources:
E2F4 (Transcription factor E2F4) regulates transcription of CST8 [HTRIdb; PMID 17531812]

Intercellular roles and location: ecm, ecm regulator, extracellular, intracellular, secreted, secreted peptidase inhibitor